Reaction: monodehydro-L-ascorbate radical [side 1] + Fe(2+) [side 2] + H(+) [side 1] = Fe(3+) [side 2] + L-ascorbate [side 1]
Mass and charge balanced. Transport between compartments.

The same reaction in each source database:
- MetaCyc: L-ascorbate [inside] + Fe3+ [outside] => monodehydroascorbate radical [inside] + Fe2+ [outside]

Names: ascorbate ferrireductase (transmembrane)
EC numbers: 7.2.1.3 (ascorbate ferrireductase (transmembrane))
Source identifiers: MetaCyc RXN-15598
MetaNetX MNXR191894
